Organism: Homo sapiens
Source: UbiBrowser, known E3 ligase substrates

Substrates (1):
- SOD2 (superoxide dismutase 2): PMID 30811038

E3 family: SINGLE_OTHER
E3 ubiquitin ligase: AURKA (aurora kinase A)
